EC 1.5.3.23: glyphosate oxidoreductase (BRENDA)
Reaction: 2 glyphosate + O2 = 2 aminomethylphosphonate + 2 glyoxylate
Class: Oxidoreductases > Acting on the CH-NH group of donors > With oxygen as acceptor
Synonyms: GOX
MetaCyc pathways: glyphosate degradation I

Protein in Brucella anthropi: studied in [Sviridov 2012, Sviridov 2011]
Substrates and products in Brucella anthropi: 2 glyphosate + O2 -> 2 aminomethylphosphonate + 2 glyoxylate glyphosate concentration decreases with an equimolar increase of the concentrations of aminomethylphosphonate and glyoxylate [Sviridov 2012]; 2 glyphosate + O2 -> 2 aminomethylphosphonate + 2 glyoxylate [Sviridov 2011]
Specific activity in Brucella anthropi: 0.033 µmol/min/mg (spectrophotometric determination of product, pH 8.0, 30°C) [Sviridov 2011]; 0.034 µmol/min/mg (determination of product by HPLC, pH 8.0, 30°C) [Sviridov 2011]
Function in Brucella anthropi: physiological function a rapid decrease of the concentration of aminomethylphosphonate resulting from the glyphospate cleavage is observed in the presence of pyridoxal 5'-phosphate and pyruvate. aminomethylphosphonate: pyruvate aminotransferase, is the second enzyme of the proposed phosphonatase pathway of glyphosate transformation. Glyphospate metabolism in Ochrobactrum anthropi GPK 3 is accompanied by intracellular formation of formaldehyde [Sviridov 2012]; physiological function (glyphosate degradation can follow different pathways depending on physiological characteristics of metabolizing strains. In Ochrobactrum anthropi GPK3 the initial cleavage reaction is catalyzed by glyphosate oxidoreductase with the formation of aminomethylphosphonic acid and glyoxylate, whereas Achromobacter sp. MPS12 utilize C-P lyase, forming sarcosine) [Sviridov 2011]
Localisation in Brucella anthropi: soluble [Sviridov 2012]
pH optimum in Brucella anthropi: 8 (assay at) [Sviridov 2011]
Temperature optimum in Brucella anthropi: 30 °C (assay at) [Sviridov 2011]
Application in Brucella anthropi: analysis (spectrophotometric method for determining glyphospate oxidoreductase activity in cell-free extract based on the rate of glyoxylate hydrazone formation) [Sviridov 2011]

Protein in Ochrobactrum sp. G-1: gox (D2KI28) [Hadi 2012, Bhatt 2021]
Variants in Ochrobactrum sp. G-1: in transformed canola lines, there is no direct relationship between copy number and gene expression level for the gene [Hadi 2012]
Crystal structure in Ochrobactrum sp. G-1: glyphosate contacts with the active site of GOX by hydrogen bonds as well as hydrophobic and van der Waals interactions in aqueous solution to maintain its stability. The active site residues Ile15, Ser44, Gly384, Gly387, and Met388 stabilize the complex with glyphosate via six hydrogen bonds. The presence of glyphosate and aminomethylphosphonic acid in the active site significantly changes the conformation of GOX. The GOX complexes are stable during the catalytic reaction [Bhatt 2021]
Cloning in Ochrobactrum sp. G-1: expression in Brassic napus [Hadi 2012]
Application in Ochrobactrum sp. G-1: analysis use of quantitative competitive PCR to estimate the copy number of the synthetic gox gene as a transgene, and measure of its transcript levels in transformed canola lines. There is no direct relationship between copy number and gene expression level for the gene [Hadi 2012]
Names used in Ochrobactrum sp. G-1: GOX [Hadi 2012, Bhatt 2021]

Protein in Parageobacillus caldoxylosilyticus: studied in [Obojska 2002]
Substrates and products in Parageobacillus caldoxylosilyticus: 2 glyphosate + O2 -> 2 aminomethylphosphonate + 2 glyoxylate [Obojska 2002]
Function in Parageobacillus caldoxylosilyticus: physiological function (Geobacillus caldoxylosilyticus is able to utilize a number of organophosphonates as the sole phosphorus source for growth at 60°C. During growth on glyphosate, aminomethylphosphonate release to the medium is observed) [Obojska 2002]
Expression in Parageobacillus caldoxylosilyticus: up-regulated (expression is induced by growth on glyphosate as sole phosphorus source) [Obojska 2002]
Names used in Parageobacillus caldoxylosilyticus: GOX [Obojska 2002]

Protein in Ochrobactrum sp. GDOS: studied in [Hadi 2013]
Function in Ochrobactrum sp. GDOS: physiological function (in Ochrobactrum sp., glyphosate (3 mM) degradation is induced by phosphate starvation, and is completed within 60 h. Aminomethylphosphonic acid is detected in the exhausted medium. The bacterium grows even in the presence of glyphosate concentrations as high as 200 mM) [Hadi 2013]
Expression in Ochrobactrum sp. GDOS: up-regulated (expression is induced in phosphate-starved cells grown in liquid minimal medium with 3 mM glyphosate as the sole P source) [Hadi 2013]
Application in Ochrobactrum sp. GDOS: degradation (in Ochrobactrum sp., glyphosate (3 mM) degradation is induced by phosphate starvation, and is completed within 60 h. The bacterium grows even in the presence of glyphosate concentrations as high as 200 mM) [Hadi 2013]

Protein in Brucella anthropi GPK 3: studied in [Sviridov 2012, Sviridov 2011]
Substrates and products in Brucella anthropi GPK 3: 2 glyphosate + O2 -> 2 aminomethylphosphonate + 2 glyoxylate glyphosate concentration decreases with an equimolar increase of the concentrations of aminomethylphosphonate and glyoxylate [Sviridov 2012]; 2 glyphosate + O2 -> 2 aminomethylphosphonate + 2 glyoxylate [Sviridov 2011]

Protein in Bacillus cereus: studied in [Fan 2012]
Function in Bacillus cereus: metabolism (strain CB4 degrades glyphosate along two concurrent pathways to aminomethylphosphonate, glyoxylate, sarcosine, glycine and formaldehyde as products, i.e. by the C-P lyase activity and the glyphosate oxidoreductase activity) [Fan 2012]
Application in Bacillus cereus: degradation (upon cultivation at initial pH 6.0, incubation temperature 35°C, glyphosate concentration 6 g/l, inoculation amount 5% and incubation time 5 days, strain CB4 utilizes 94.47% of glyphosate. The strain degrades glyphosate concentrations up to 12 g/l) [Fan 2012]

Protein in Parageobacillus caldoxylosilyticus T20: studied in [Obojska 2002]
Substrates and products in Parageobacillus caldoxylosilyticus T20: 2 glyphosate + O2 -> 2 aminomethylphosphonate + 2 glyoxylate [Obojska 2002]

Protein in Pseudomonas spp.: studied in [Zhao 2015]
Application in Pseudomonas spp.: degradation (inoculating glyphosate-treated soil samples with Pseudomonas sp. strains GA07, GA09 and GC04 results in a 2-3 times higher rate of glyphosate removal than that in non-inoculated soil. The degradation kinetics follows a first-order model. Glyphosate breakdown in strain GA09 is catalyzed both by C-P lyase and glyphosate oxidoreductase. Strains GA07 and GC04 degrade glyphosate only via glyphosate oxidoreductase, but no further metabolite is detected) [Zhao 2015]

Protein in Bacillus cereus CB4: studied in [Fan 2012]

References:
[Obojska 2002] Obojska, A.; Ternan, N.G.; Lejczak, B.; Kafarski, P.; McMullan, G. Organophosphonate utilization by the thermophile Geobacillus caldoxylosilyticus T20 (2002), Appl. Environ. Microbiol., 68, 2081-2084.
[Sviridov 2012] Sviridov, A.V.; Shushkova, T.V.; Zelenkova, N.F.; Vinokurova, N.G.; Morgunov, I.G.; Ermakova, I.T.; Leontievsky, A.A. Distribution of glyphosate and methylphosphonate catabolism systems in soil bacteria Ochrobactrum anthropi and Achromobacter sp. (2012), Appl. Microbiol. Biotechnol., 93, 787-796.
[Sviridov 2011] Sviridov, A.V.; Zelenkova, N.F.; Vinokurova, N.G.; Ermakova, I.T.; Leontievsky, A.A. New approaches to identification and activity estimation of glyphosate degradation enzymes (2011), Biochemistry (Moscow), 76, 720-725.
[Hadi 2012] Hadi, F.; Salmanian, A.; Mousavi, A.; Ghazizadeh, E.; Amani, J.; Noghabi, K. Development of quantitative competitive PCR for determination of copy number and expression level of the synthetic glyphosate oxidoreductase gene in transgenic canola plants (2012), Electron. J. Biotechnol., 15, 2.
[Hadi 2013] Hadi, F.; Mousavi, A.; Noghabi, K.; Tabar, H.; Salmanian, A. New bacterial strain of the genus Ochrobactrum with glyphosate-degrading activity (2013), J. Environ. Sci. Health B, 48, 208-213.
[Fan 2012] Fan, J.; Yang, G.; Zhao, H.; Shi, G.; Geng, Y.; Hou, T.; Tao, K. Isolation, identification and characterization of a glyphosate-degrading bacterium, Bacillus cereus CB4, from soil (2012), J. Gen. Appl. Microbiol., 58, 263-271.
[Zhao 2015] Zhao, H.; Tao, K.; Zhu, J.; Liu, S.; Gao, H.; Zhou, X. Bioremediation potential of glyphosate-degrading Pseudomonas spp. strains isolated from contaminated soil (2015), J. Gen. Appl. Microbiol., 61, 165-170.
[Bhatt 2021] Bhatt, P.; Joshi, T.; Bhatt, K.; Zhang, W.; Huang, Y.; Chen, S. Binding interaction of glyphosate with glyphosate oxidoreductase and C-P lyase Molecular docking and molecular dynamics simulation studies (2021), J. Hazard. Mater., 409, 124927 .